BUB1B (budding uninhibited by benzimidazoles 1 homolog beta (yeast))
Signalling relations curated in SPIKE. Organism: Homo sapiens.

Member of: hBUBR1:hBUB3:MAD2*:CDC20 complex (complex)
Upstream: MYC activates (+) BUB1B by transcription regulation. MYC putative target genes [Zeller 2006, PMID 17093053]
Upstream: PLK1 activates (+) BUB1B by phosphorylation [Kang 2009, PMID 19228686]
Downstream: BUB1B inhibits (-) CDC20 by physical interaction [Tang 2004, PMID 15525512] [Gutierrez 2006, PMID 16647857]
Interacts with: BRCA2 (IP) [PMID 10749118]; AP2B1 (IP) [PMID 16189514]; AP4B1 (IP) [PMID 16189514]; ZWINT (Y2H) [PMID 17145710]; SNCG (IP) [PMID 16189514]; CDC27 (IP) [PMID 16189514]; CDC20 (IP) [PMID 11030144]; BUB3 (IP) [PMID 16189514]; ZW10 (Y2H) [PMID 17145710]; AP3B1 (IP) [PMID 16189514]